MNXR120797: reaction in the MetaNetX namespace

Reaction: CO2 + a phthiodiolenone A = a carboxyphthiodiolenone
Not balanced or not checked.
EC numbers: 4.1.1.M4

The same reaction in each source database:
- MetaCyc RXN-17269: a carboxyphthiodiolenone + H+ => a phthiodiolenone A + CO2
- ModelSEED rxn47462: H+ + Carboxyphthiodiolenones = CO2 + Phthiodiolenone-A
